MNXR112790: R09361

Reaction: Landomycin B (MNXM106037) = Landomycin J (MNXM12084)
Not balanced or not checked.
Compounds:
- Landomycin B (MNXM106037; chebi:70062), C49H64O20, charge 0, SMILES CC1=CC(O)=C2C(=C1)C[C@@H](O)C1=C2C(=O)C2=C(C1=O)C(O[C@H]1C[C@@H](O)[C@H](O[C@H]3C[C@@H](O[C@H]4CC[C@H](O[C@H]5C[C@@H](O)[C@H](O[C@H]6C[C@@H](O)[C@H](O)[C@@H](C)O6)[C@@H](C)O5)[C@H](C)O4)[C@H](O)[C@@H](C)O3)[C@@H](C)O1)=CC=C2O
- Landomycin J (MNXM12084; chebi:81985), C43H54O17, charge 0, SMILES CC1=CC2=C(C(O)=C1)C1=C(C(=O)C3=C(O[C@H]4C[C@@H](O)[C@H](O[C@H]5C[C@@H](O[C@H]6CC[C@H](O[C@H]7C[C@@H](O)[C@H](O)[C@@H](C)O7)[C@H](C)O6)[C@H](O)[C@@H](C)O5)[C@@H](C)O4)C=CC(O)=C3C1=O)[C@H](O)C2

The same reaction in each source database:
- KEGG R09361: Landomycin J <=> Landomycin B
- ModelSEED rxn16202 (R09361): Landomycin J = Landomycin B
